Caption: Change of glucose metabolic pathway in SCGFA mutant. SCGFA GPD2Δ FPS1Δ ADH2Δ was constructed by the GPD2, FPS1, and ADH2 deletion using the CRISPR-Cas9 approach. The yield of ethanol was increased in SCGFA with the content decrease of the by-products of glycerol, lactic acid, acetic acid, succinic acid, and CO2.
Paper: CRISPR-Cas9 Approach Constructed Engineered Saccharomyces cerevisiae with the Deletion of GPD2, FPS1, and ADH2 to Enhance the Production of Ethanol. Peizhou Yang, et al. J Fungi (Basel). 2022 Jul;8(7):703. PMC9316504, F15
Pathway figure: CRISPR-Cas9 Approach Constructed Engineered Saccharomyces cerevisiae with the Deletion of GPD2, FPS1, and ADH2 to Enhance the Production of Ethanol
